BioModels BIOMD0000000320: Grange2001 - PK interaction of L-dopa and benserazide

Organism: Rattus norvegicus
Publication: PMID 11587490
Annotated as: GO:0051583, DOID:14330

Grange2001 - PK interaction of L-dopa and benserazide
A pharmacokinetics of L-dopa in rats after administration of L-dopa alone (BIOMD0000000321) or L-dopa combined with a peripheral AADC (amino-acid-decarboxylase) inhibitor (this model: BIOMD0000000320) has been studied using noncompartmental analysis.
This model is described in the article:
A pharmacokinetic model to predict the PK interaction of L-dopa and benserazide in rats.
Grange S, Holford NH, Guentert TW
Pharmaceutical Research [2001, 18(8):1174-1184]
Abstract:
PURPOSE: To study the PK interaction of L-dopa/benserazide in rats. METHODS: Male rats received a single oral dose of 80 mg/kg L-dopa or 20 mg/kg benserazide or 80/20 mg/kg L-dopa/benserazide. Based on plasma concentrations the kinetics of L-dopa, 3-O-methyldopa (3-OMD), benserazide, and its metabolite Ro 04-5127 were characterized by noncompartmental analysis and a compartmental model where total L-dopa clearance was the sum of the clearances mediated by amino-acid-decarboxylase (AADC), catechol-O-methyltransferase and other enzymes. In the model Ro 04-5127 inhibited competitively the L-dopa clearance by AADC.
RESULTS: The coadministration of L-dopa/benserazide resulted in a major increase in systemic exposure to L-dopa and 3-OMD and a decrease in L-dopa clearance. The compartmental model allowed an adequate description of the observed L-dopa and 3-OMD concentrations in the absence and presence of benserazide. It had an advantage over noncompartmental analysis because it could describe the temporal change of inhibition and recovery of AADC.
CONCLUSIONS: Our study is the first investigation where the kinetics of benserazide and Ro 04-5127 have been described by a compartmental model. The L-dopa/benserazide model allowed a mechanism-based view of the L-dopa/benserazide interaction and supports the hypothesis that Ro 04-5127 is the primary active metabolite of benserazide.
The volumes and variables in this model are taken for a rat with 0.25 kg. The inital dose for L_Dopa (L_Dopa_per_kg_rat) and Benserazide (Benserazide_per_kg_rat) are to be given in umole per kg. 80 mg/kg L-Dopa correspond to 404 umol/kg, 20 mg/kg benserazide to 78 umol/kg. To change the model to a different mass of rat the compartment volumes, and the parameters rat_body_mass and Q have to changed accordingly.
The model has three species (A-dopa, A_B, A_M) whose initial concentrations are calculated from a listOfInitialAssignments . While running for the first time the time-course (24hrs) for this model in COPASI (up to version 4.6, Build 33), the resulting graph displays only straight lines for all the species. Any subsequent runs should provide proper plots (i.e. without making any change to the model, just by clicking the "run" button again).
The above issue is caused by some initial assignments which are not calculated when COPASI imports the file. This issue should not be present in newer releases of COPASI.

Compartments: gut (size 1) BTO:0000648; V_L_Dopa (size 0.496) FMA:7563; V_3_OMD (size 0.128) FMA:7563; V1_B (size 0.202) FMA:76700; V2_B (size 0.127) FMA:76700; V1_M (size 0.0691) FMA:76700; V2_M (size 3.2) FMA:76700

Species
- A_dopa [gut]: CHEBI:15765; KEGG C00355; PubChem 6047
- A_B [gut]: KEGG D03082; PubChem 2327
- A_M [gut]: CHEBI:25212; PubChem 188973
- C_dopa [V_L_Dopa]: initial 0; CHEBI:15765; KEGG C00355; PubChem 6047
- C_3-OMD [V_3_OMD]: symbol C_OMD; initial 0; PubChem 9307; CHEBI:25212
- C1_M [V1_M]: initial 0; CHEBI:25212; PubChem 188973. Ro 04-5127, an inhibitor of amino-acid carboxylase (AADC), in the central compartment
- C2_M [V2_M]: initial 0; CHEBI:25212; PubChem 188973. Ro 04-5127 in the peripheral compartment
- C1_B [V1_B]: initial 0; KEGG D03082; PubChem 2327. Benserazide in the central compartment
- C2_B [V2_B]: initial 0; KEGG D03082; PubChem 2327. Benserazide in the peripheral compartment

Reactions
1. L_Dopa absorption from gut (transport): A_dopa [gut] => C_dopa [V_L_Dopa]
   rate = ka_c * A_dopa * F_c
   GO:0050892
2. hepatic and blood L-Dopa clearance (degradation): A_dopa [gut] => (nothing)
   rate = ka_c * A_dopa * (1 - F_c)
   GO:0042737, GO:0030421
3. ro 04-5127 absorption from gut (transport): A_M [gut] => C1_M [V1_M]
   rate = ka_M * A_M
   GO:0050892
4. benserazide absorption from gut (transport): A_B [gut] => C1_B [V1_B]
   rate = ka_B * A_B * F_B
   GO:0050892
5. benserazide clearance from gut (degradation): A_B [gut] => (nothing)
   rate = ka_B * A_B * (1 - F_B)
   GO:0042737, GO:0030421
6. L-Dopa clearance via AADC : C_dopa [V_L_Dopa] => (nothing)
   rate = CL_AADC * C_dopa
   Reactome REACT_15382.1, EC 4.1.1.28, GO:0042737
7. L-Dopa clearance via COMT: C_dopa [V_L_Dopa] => C_3-OMD [V_3_OMD]
   rate = CL_COMT * C_dopa
   EC 2.1.1.6, GO:0042737
8. rest clearance of L-Dopa (degradation): C_dopa [V_L_Dopa] => (nothing)
   rate = CL_rest * C_dopa
   GO:0042737, GO:0007588
9. 3-OMD clearance (degradation): C_3-OMD [V_3_OMD] => (nothing)
   rate = CL_OMD * C_OMD
   GO:0007588, GO:0042737
10. benserazide clearance (degradation): C1_B [V1_B] => (nothing)
   rate = CL_B * C1_B
   GO:0007588, GO:0042737
11. benserazide metabolism to ro 04-5127: C1_B [V1_B] => C1_M [V1_M]
   rate = fm / (1 - fm) * CL_B * C1_B
   GO:0042737
12. ro 04-5127 clearance (degradation): C1_M [V1_M] => (nothing)
   rate = CL_M * C1_M
   GO:0007588, GO:0042737
13. benserazide distribution (transport): C1_B [V1_B] <=> C2_B [V2_B]
   rate = CL_dB * (C1_B - C2_B)
14. ro 04-5127 distribution (transport): C1_M [V1_M] <=> C2_M [V2_M]
   rate = CL_dM * (C1_M - C2_M)

Rules and equations
- F_c = F_H * F_G
- F_H = 1 - CL_H / Q
- CL_H = f_H * CL_dopa
- CL_dopa = CL_AADC + CL_rest + CL_COMT
- f_rest = 1 - (f_AADC + f_COMT)
- CL_AADC = CL_AADC0 / (1 + C1_M / ki)
- CL_rest = CL_dopa0 * f_rest
- CL_COMT = CL_dopa0 * f_COMT
- CL_AADC0 = CL_dopa0 * f_AADC

Parameters
F_G = 1; Q = 0.828; f_H = 0.13; f_AADC = 0.69; f_COMT = 0.1; ki = 0.00246; CL_dopa0 = 0.823 l per h; ka_c = 1.29; ka_M (ka_m) = 2.47; ka_B (ka_b) = 0.94; F_B = 0.022; CL_OMD (CL_3_OMD) = 0.00895 l per h
CL_B = 1.67 l per h; fm = 0.15; CL_M = 4.29 l per h; CL_dB = 0.072 l per h; CL_dM = 1.06 l per h; L_Dopa_per_kg_rat = 404 micromole per kg; Benserazide_per_kg_rat = 78 micromole per kg; rat_body_mass = 0.25 kilogram; A_bens_tot micromole; B_M_frac (Bens_Ro04-5127_fraction_gut) = 0.07

Initial assignments
- A_dopa = L_Dopa_per_kg_rat * rat_body_mass
- A_B = A_bens_tot * (1 - B_M_frac)
- A_M = A_bens_tot * B_M_frac
- A_bens_tot = Benserazide_per_kg_rat * rat_body_mass